One subsystem of Curated model of A. baumannii AB5075 (BioModels MODEL2406250009), a genome-scale metabolic model of Acinetobacter baumannii AB5075: 7 reactions and 10 genes.
The model assigns no subsystems; reactions are grouped by the KEGG pathway of their KEGG reaction, so a group may be only a fragment of its pathway.

1. Glutaminase, EC 6.3.5.5, 1.4.1.13, 1.4.7.1, 3.5.1.2, 3.5.1.38, 4.3.3.6, 6.3.4.2, 6.3.5.2, 6.3.5.4
   L-Glutamine + H2O -> L-Glutamate + Ammonium  (cytosol)
   Genes: ABUW_2936 or ABUW_2359 or ABUW_3246

2. Glutamate dehydrogenase  NAD, EC 1.4.1.4, 1.4.1.2, 1.4.1.3
   L-Glutamate + H2O + NAD+ -> 2-Oxoglutarate + H+ + NADH + Ammonium  (cytosol)
   Genes: ABUW_0350 or ABUW_2869

3. Glutamate dehydrogenase (NADP), EC 1.4.1.4, 1.4.1.13, 1.4.1.3
   L-Glutamate + H2O + NADP+ <-> 2-Oxoglutarate + H+ + NADPH + Ammonium  (cytosol)
   Genes: ABUW_0350 or ABUW_2869

4. Glutamate racemase, EC 5.1.1.3
   D-Glutamate <-> L-Glutamate  (cytosol)
   Genes: ABUW_0084 or ABUW_3500

5. Glutaminase, EC 6.3.5.5, 1.4.1.13, 1.4.7.1, 3.5.1.2, 3.5.1.38, 4.3.3.6, 6.3.4.2, 6.3.5.2, 6.3.5.4
   L-Glutamine + H2O -> L-Glutamate + Ammonium  (periplasm)
   Genes: ABUW_3454

6. UDP-N-acetylmuramoyl-L-alanine synthetase, EC 6.3.2.8
   L-Alanine + ATP + UDP-N-acetylmuramate -> ADP + H+ + Phosphate + UDP-N-acetylmuramoyl-L-alanine  (cytosol)
   Genes: ABUW_0147

7. UDP-N-acetylmuramoyl-L-alanyl-D-glutamate synthetase, EC 6.3.2.9
   ATP + D-Glutamate + UDP-N-acetylmuramoyl-L-alanine -> ADP + H+ + Phosphate + UDP-N-acetylmuramoyl-L-alanyl-D-glutamate  (cytosol)
   Genes: ABUW_3630

Genes: ABUW_0350, ABUW_2869, ABUW_2936, ABUW_2359, ABUW_3246, ABUW_3454, ABUW_0084, ABUW_3500, ABUW_3630, ABUW_0147

Subsystem: D-Glutamine and D-glutamate metabolism